Organism: Bacillus subtilis 168
Source: SubtiWiki

Genes in order:
1. mciZ (BSU_23616): [a protein] inhibition peptide
2. yqkF (BSU_23620): NADPH-dependent 4-Hydroxy-2,3-trans-nonenal reductase

Sigma factor: sigE

Operon: mciZ->yqkF operon
